A KEGG ortholog group

## Pathways
- Cell cycle - yeast (map04111)
- Meiosis - yeast (map04113)

This ortholog is kinetochore protein SLK19.
KEGG ortholog K12575
Symbol: SLK19

## Genes in model organisms
- Saccharomyces cerevisiae (budding yeast): SLK19

## References
- Amon A. A decade of Cdc14--a personal perspective. Delivered on 9 July 2007 at the 32nd FEBS Congress in Vienna, Austria. FEBS J 275:5774-84 (2008) PMID:19021755
- Buonomo SB et al. Division of the nucleolus and its release of CDC14 during anaphase of meiosis I depends on separase, SPO12, and SLK19. Dev Cell 4:727-39 (2003) PMID:12737807
